Organism: Homo sapiens

Regulation collected from pathway and interaction resources:
- CTTNBP2NL (CTTNBP2 N-terminal-like protein) activates [this gene product] [SIGNOR; PMID 23015759]
- hsa-miR-6165 targets the mRNA of [this gene product] [miRTarBase; PMID 32184620]
- Binding partners, no direction known: AK5 [HPRD, SPIKE; PMID 16169070]; ASNS [HPRD, SPIKE; PMID 16169070]; CLDN12 [HPRD, SPIKE; PMID 16169070]; DDX39B [HPRD, SPIKE; PMID 16169070]; DFFA [HPRD, SPIKE; PMID 16169070]; ECSIT [HPRD, SPIKE; PMID 16169070, 17145710]; GDF9 [HPRD, SPIKE; PMID 16169070]; KLHDC2 [HPRD, SPIKE; PMID 16169070]; MIF [HPRD, SPIKE; PMID 16169070]; MSANTD2 [HPRD, SPIKE; PMID 16169070, 17145710]; MTG1 [HPRD, SPIKE; PMID 16169070]; NBEA [HPRD, SPIKE; PMID 16169070]; PI4KA [HPRD, SPIKE; PMID 16169070]; PPBP [HPRD, SPIKE; PMID 16169070]; SLC25A6 [HPRD, SPIKE; PMID 16169070]; STK24 [HINT, IntAct, SPIKE; PMID 17353931, 18782753, 32707033, 35271311]; WIPI2 [HPRD, SPIKE; PMID 16169070]; WNT7A [HPRD, SPIKE; PMID 16169070]

Intercellular roles and location: intracellular

Target: STRN4
Identifier: Q9NRL3
Protein name: Striatin-4